Rpl23a: innate immunity interactions
Curated in InnateDB. Organism: Mus musculus.

- Stat4 interacts with Rpl23a (transcriptional regulation; Rpl23a dna). chromatin immunoprecipitation array, CD4-positive helper T cell, PMID 19710469